Pathway figure: Hypothesized role of UV-B in shade avoidance
Paper: UV-B detected by the UVR8 photoreceptor antagonizes auxin signaling and plant shade avoidance. Scott Hayes, et al. Proc Natl Acad Sci U S A. 2014 Aug 12;111(32):11894-11899. PMC4136589, F6
Automatic matches of the figure's words to Homo sapiens gene names (unchecked): COP1

Caption: Hypothesized role of UV-B in shade avoidance. UV-B perceived by the photoreceptor UVR8 interacts with COP1 and up-regulates transcription of HY5 and HYH. GA2ox1 levels increase, reducing GA, and increasing DELLA stability, which inhibits PIF function. In a separate pathway, UV-B signaling blocks low R:FR-mediated up-regulation of auxin biosynthesis, in part through enhanced degradation of PIF4 and PIF5. Together, UV-B inhibits auxin biosynthesis and elongation growth, inhibiting shade avoidance.
